Type: phenotype
Organism: Homo sapiens

Curated causal relations that act on it:
- AGTR1 (Type-1 angiotensin II receptor) up-regulates [this phenotype] (indirect).
  Evidence (PMID 32201502; Homo sapiens): Ang II binding to AT1 receptors has been implicated in inflammatory responses. Activation of this Ang II–AT1 receptor-dependent pathway is widely accepted to lead to organ damage and fibrosis.
- C3AR1 (C3a anaphylatoxin chemotactic receptor) up-regulates [this phenotype] (indirect).
  Evidence (PMID 9108406; Homo sapiens, HMC-1 cell): In summary, these findings indicate that C3a and C5a serve as chemotaxins for human mast cells. Anaphylatoxin-mediated recruitment of mast cells might play an important role in hypersensitivity and inflammatory processes.
- C5AR1 (C5a anaphylatoxin chemotactic receptor 1) up-regulates [this phenotype] (indirect).
  Evidence (PMID 1847994): The C5a receptor mediates the pro-inflammatory and chemotactic actions of the complement anaphylatoxin C5a. In addition to stimulating chemotaxis, granule enzyme release and superoxide anion production, this receptor stimulates upregulation of expression and activity of the adhesion molecule MAC-1, and of CR1, and a decrease in cell-surface glycoprotein 100MEL-14 on neutrophils.
- C5AR2 (C5a anaphylatoxin chemotactic receptor 2) up-regulates [this phenotype] (indirect).
  Evidence (PMID 1847994): The C5a receptor mediates the pro-inflammatory and chemotactic actions of the complement anaphylatoxin C5a. In addition to stimulating chemotaxis, granule enzyme release and superoxide anion production, this receptor stimulates upregulation of expression and activity of the adhesion molecule MAC-1, and of CR1, and a decrease in cell-surface glycoprotein 100MEL-14 on neutrophils.
- CCL2 (C-C motif chemokine 2) up-regulates [this phenotype] (indirect).
  Evidence (PMID 32446778; Homo sapiens): In this scenario,the release by immune effector cells of large amounts of pro-in-flammatory cytokines (IFNα, IFNγ, IL-1β, IL-6, IL-12, IL-18, IL-33,TNFα, TGFβ) and chemokines (CXCL10, CXCL8, CXCL9, CCL2, CCL3,CCL5) precipitates and sustains the aberrant systemic inflammatory response.
- CD40 (Tumor necrosis factor receptor superfamily member 5) up-regulates [this phenotype] (indirect).
  Evidence (PMID 19904719; Homo sapiens, T-lymphocyte, B-lymphocyte): Cd40 has been found to be essential in mediating a broad variety of immune and inflammatory responses including t cell-dependent immunoglobulin class switching, memory b cell development
- CXCL8 (Interleukin-8) up-regulates [this phenotype] (indirect).
  Evidence (PMID 18231581; Homo sapiens): Induction and over-production of proinflammatory cytokines and chemokines, such as IL-6, IL-8, TNF-a and INF-c, were considered to be main mediators in the pathogenesis of SARS
- IFNG (Interferon gamma) up-regulates [this phenotype] (indirect).
  Evidence (PMID 18231581; Homo sapiens): Induction and over-production of proinflammatory cytokines and chemokines, such as IL-6, IL-8, TNF-a and INF-c, were considered to be main mediators in the pathogenesis of SARS
- IL1A (Interleukin-1 alpha) up-regulates [this phenotype] (indirect).
  Evidence (PMID 21304099; Homo sapiens): Interleukin-1 in the pathogenesis and treatment of inflammatory diseases
- IL1R1 (Interleukin-1 receptor type 1) up-regulates [this phenotype] (indirect).
  Evidence (PMID 21304099; Homo sapiens): The Il-1 family of ligands and receptors is primarily associated with acute and chronic [this phenotype].
- IL6 (Interleukin-6) up-regulates [this phenotype] (indirect).
  Evidence (PMID 18231581; Homo sapiens): Induction and over-production of proinflammatory cytokines and chemokines, such as IL-6, IL-8, TNF-a and INF-c, were considered to be main mediators in the pathogenesis of SARS
- NLRP3 inflammasome (complex: CASP1, NLRP3, PYCARD) up-regulates [this phenotype] (indirect).
  Evidence (PMID 32133002; Homo sapiens): Both the NLRP3 inflammasome activation and the subsequent [this phenotype] play significant roles in defending against viral infections. However, aberrant NLRP3 inflammasome activation or chronic [this phenotype] can also lead to severe pathological injury. Accordingly, activation of the NLRP3 inflammasome and its associated [this phenotype] is a double-edged sword for host to defense viral infection. Modulating the NLRP3 inflammasome activity can prove to be a promising strategy for the intervention of viral diseases.
- NR3C1 (Glucocorticoid receptor) up-regulates the activity of [this phenotype] (indirect).
  Evidence (PMID 25910399; Homo sapiens): Glucocorticoids (GCs) are the most commonly used anti-inflammatory agents to treat inflammatory and immune diseases [.. }The dogma that transrepression of genes, by tethering of the glucocorticoid receptor (GR) to DNA-bound pro-inflammatory transcription factors, is the main anti-inflammatory mechanism, is now challenged.
- NfKb-p65/p50 (complex: NFKB1, RELA) up-regulates [this phenotype] (indirect).
  Evidence (PMID 25309941): Following GSK3β activation, NF-κB is translocated from the cytoplasm to the nucleus and binds transcriptional sites with CBP leading to an increase in the transcription of pro-inflammatory cytokines (IL-1β, TNF-α, and IL-6).
  Evidence (PMID 24168260; Homo sapiens): NF-κB, which can be activated by mitogen-activated protein kinases (MAPKs) (12), is responsible for the transcription of inflammatory factors and profibrotic cytokines, which promote an inflammatory response and fibrosis
  Evidence (PMID 20457564; Homo sapiens): The nuclear factor NF-kappaB pathway has long been considered a prototypical proinflammatory signaling pathway, largely based on the role of NF-kappaB in the expression of proinflammatory genes including cytokines, chemokines, and adhesion molecules.
- PTGS2 (Prostaglandin G/H synthase 2) up-regulates [this phenotype] (indirect).
  Evidence (PMID 32995789; Homo sapiens, HEK-293 cell): Given our finding that COX-2 signaling does not regulate viral entry or replication, the role of COX-2 induction upon SARS-CoV-2 infection remains an area for future investigation. Rather than directly affecting viral entry or replication, COX-2 induction may regulate the severe lung [this phenotype] and injury seen in COVID-19 patients (35, 36), though it is unclear whether COX-2 would be beneficial, neutral, or detrimental to disease. COX-2 could enhance lung injury in COVID-19, as PGE2 has been reported to induce IL-1β and exacerbate lung injury in bone marrow transplant mice
- TNF (Tumor necrosis factor) up-regulates [this phenotype] (indirect).
  Evidence (PMID 18231581; Homo sapiens): Induction and over-production of proinflammatory cytokines and chemokines, such as IL-6, IL-8, TNF-a and INF-c, were considered to be main mediators in the pathogenesis of SARS
- TNF (Tumor necrosis factor) up-regulates the activity of [this phenotype] (indirect).
  Evidence (PMID 23685857; Homo sapiens): Tumor necrosis factor α (TNF-α, also known as cachectin) is a strong pro-inflammatory cytokine which plays an important role in the immune system during [this phenotype], cell proliferation, differentiation and apoptosis
- IRAK3 (Interleukin-1 receptor-associated kinase 3) down-regulates the activity of [this phenotype] (indirect).
  Evidence (PMID 12150927; Mus musculus, macrophage): IRAK-M(-/-) cells exhibited increased cytokine production upon TLR/IL-1 stimulation and bacterial challenge, and IRAK-M(-/-) mice showed increased inflammatory responses to bacterial infection.
- Interleukin-37 receptor-ligand complex (complex: IL18R1, SIGIRR) down-regulates [this phenotype].
  Evidence (PMID 27060871; Homo sapiens): IL-37 binds to the IL-18 receptor but then recruits the orphan IL-1R8 (formerly TIR8 or SIGIRR) in order to function as an inhibitor. Here, we review the discovery of IL-37, its production, release, and mechanisms by which IL-37 reduces [this phenotype] and suppresses immune responses.
- MAS1 (Proto-oncogene Mas) down-regulates [this phenotype] (indirect).
  Evidence (PMID 23488800; Homo sapiens): The discovery that Ang-(1-7) offsets the major biological effects of Ang II has contributed to the realization that the RAS is composed of two opposing axes. The first axis is constituted by the enzyme ACE, with Ang II as the end product, and the AT1 receptor as the main effector mediating the biological actions of Ang II. The second axis results from ACE2-mediated hydrolysis of Ang II, leading to production of Ang-(1-7), with Mas receptor as the main effector conveying the vasodilator, antiproliferative, anti-inflammatory and anti-fibrotic effects of Ang-(1-7). Activation of the ACE2/Ang-(1-7)/Mas axis decreases inflammatory cell function and fibrogenesis in diverse models of human diseases.
- MRGPRD (Mas-related G protein-coupled receptor member D) down-regulates [this phenotype] (indirect).
  Evidence (PMID 30918468; Mus musculus, macrophage): Our data suggested that both Ang-(1-7) and alamandine, through their respective receptors Mas and MrgD, promote an anti-inflammatory reprogramming of M(LPS+IFN-γ)/M1 macrophages under inflammatory circumstances and potentiate the reprogramming induced by IL-4.
- NR3C1 (Glucocorticoid receptor) down-regulates [this phenotype] (indirect).
  Evidence (PMID 25910399; Homo sapiens): Glucocorticoids (GCs) are the most commonly used anti-inflammatory agents to treat inflammatory and immune diseases [.. }The dogma that transrepression of genes, by tethering of the glucocorticoid receptor (GR) to DNA-bound pro-inflammatory transcription factors, is the main anti-inflammatory mechanism, is now challenged.

Regulated entity: Inflammation
Identifier: SIGNOR-PH12